Pathway: L-isoleucine biosynthesis
Organism: Bartonella henselae (strain ATCC 49882 / DSM 28221 / CCUG 30454 / Houston 1) (Rochalimaea henselae)

Class: Amino-acid biosynthesis

Sub-pathway: L-isoleucine from 2-oxobutanoate
Step 2 of 4: Ketol-acid reductoisomerase (NADP(+)), gene ilvC (BH10890), UniProt Q6G2T6, EC 1.1.1.86
  (2R)-2,3-dihydroxy-3-methylbutanoate + NADP(+) = (2S)-2-acetolactate + NADPH + H(+) [RHEA:22068]
  (2R,3R)-2,3-dihydroxy-3-methylpentanoate + NADP(+) = (S)-2-ethyl-2-hydroxy-3-oxobutanoate + NADPH + H(+) [RHEA:13493]
  Cofactors: Mg(2+)
  Function: Involved in the biosynthesis of branched-chain amino acids (BCAA). Catalyzes an alkyl-migration followed by a ketol-acid reduction of (S)-2-acetolactate (S2AL) to yield (R)-2,3-dihydroxy-isovalerate. In the isomerase reaction, S2AL is rearranged via a Mg-dependent methyl migration to produce 3-hydroxy-3-methyl-2-ketobutyrate (HMKB). In the reductase reaction, this 2-ketoacid undergoes a metal-dependent reduction by NADPH to yield (R)-2,3-dihydroxy-isovalerate.
  Evidence for the pathway: by sequence model
Step 3 of 4: Dihydroxy-acid dehydratase, gene ilvD (BH00980), UniProt Q6G543, EC 4.2.1.9
  (2R)-2,3-dihydroxy-3-methylbutanoate => 3-methyl-2-oxobutanoate + H2O [RHEA:24809]
  (2R,3R)-2,3-dihydroxy-3-methylpentanoate => (S)-3-methyl-2-oxopentanoate + H2O [RHEA:27694]
  Cofactors: [2Fe-2S] cluster, Mg(2+)
  Function: Functions in the biosynthesis of branched-chain amino acids. Catalyzes the dehydration of (2R,3R)-2,3-dihydroxy-3-methylpentanoate (2,3-dihydroxy-3-methylvalerate) into 2-oxo-3-methylpentanoate (2-oxo-3-methylvalerate) and of (2R)-2,3-dihydroxy-3-methylbutanoate (2,3-dihydroxyisovalerate) into 2-oxo-3-methylbutanoate (2-oxoisovalerate), the penultimate precursor to L-isoleucine and L-valine, respectively.
  Evidence for the pathway: by sequence model
